Pathway figure: General mechanism for binding of Na+ ions and substrate (S) on the extracellular side of the glutamate transporter (T)
Paper: Early Intermediates in the Transport Cycle of the Neuronal Excitatory Amino Acid Carrier Eaac1. Natalie Watzke, et al. J Gen Physiol. 2001 Jun 1;117(6):547-562. PMC2232401, F8

Caption: (A) General mechanism for binding of Na+ ions and substrate (S) on the extracellular side of the glutamate transporter (T). The conformational state with the amino acid substrate binding sites exposed to the cytoplasm is termed T′′. T′ denotes a state of EAAC1 that is formed with the rate constant k 1 after initial Na+ and amino acid substrate binding and is competent for binding of further sodium ion(s). K Na+1/2(V) and K Na+2/3(V) are the voltage-dependent dissociation constants of Na+ from the transporter, and K S is the dissociation constant of the substrate. The voltage-dependent translocation of the fully loaded carrier is characterized by the rate constants k f for the forward transition and k −f for the backward reaction. k b represents the rate constant for the relocation of the empty carrier. Potassium ion dissociation on the extracellular side and proton binding and dissociation steps were neglected for the sake of simplicity. (B) Hypothetical mechanism of the anion conductance of EAAC1. SCN− is shown here as an example of an anion with high permeability. Na+ binding to the empty transporter (with a negatively charged binding site) at a site within the transmembrane electric field or to the transporter with negatively charged glutamate bound to it leads to the activation of an anion permeant pathway through the carrier.
